Pathway: peptidoglycan biosynthesis
Organism: Lacticaseibacillus paracasei (strain ATCC 334 / BCRC 17002 / CCUG 31169 / CIP 107868 / KCTC 3260 / NRRL B-441) (Lactobacillus paracasei)

Class: Cell wall biogenesis

Member: D-alanine--D-alanine ligase, gene ddl (LSEI_0143), UniProt Q03CR5, EC 6.3.2.4
  2 D-alanine + ATP = D-alanyl-D-alanine + ADP + phosphate + H(+) [RHEA:11224]
  Cofactors: Mg(2+), Mn(2+)
  Location: Cytoplasm
  Evidence for the pathway: by sequence model
Member: Phospho-N-acetylmuramoyl-pentapeptide-transferase, gene mraY (LSEI_1270), UniProt Q039R9, EC 2.7.8.13
  UDP-N-acetyl-alpha-D-muramoyl-L-alanyl-gamma-D-glutamyl-L-lysyl-D-alanyl-D-alanine + di-trans,octa-cis-undecaprenyl phosphate = Mur2Ac(oyl-L-Ala-gamma-D-Glu-L-Lys-D-Ala-D-Ala)-di-trans,octa-cis-undecaprenyl diphosphate + UMP [RHEA:21920]
  Cofactors: Mg(2+)
  Location: Cell membrane; Multi-pass membrane protein
  Function: Catalyzes the initial step of the lipid cycle reactions in the biosynthesis of the cell wall peptidoglycan: transfers peptidoglycan precursor phospho-MurNAc-pentapeptide from UDP-MurNAc-pentapeptide onto the lipid carrier undecaprenyl phosphate, yielding undecaprenyl-pyrophosphoryl-MurNAc-pentapeptide, known as lipid I.
  Evidence for the pathway: by sequence model
Member: UDP-N-acetylmuramate--L-alanine ligase, gene murC (LSEI_1711), UniProt Q037Y8, EC 6.3.2.8
  UDP-N-acetyl-alpha-D-muramate + L-alanine + ATP = UDP-N-acetyl-alpha-D-muramoyl-L-alanine + ADP + phosphate + H(+) [RHEA:23372]
  Location: Cytoplasm
  Evidence for the pathway: by sequence model
Member: UDP-N-acetylmuramoylalanine--D-glutamate ligase, gene murD (LSEI_1271), UniProt Q039R8, EC 6.3.2.9
  UDP-N-acetyl-alpha-D-muramoyl-L-alanine + D-glutamate + ATP = UDP-N-acetyl-alpha-D-muramoyl-L-alanyl-D-glutamate + ADP + phosphate + H(+) [RHEA:16429]
  Location: Cytoplasm
  Function: Cell wall formation. Catalyzes the addition of glutamate to the nucleotide precursor UDP-N-acetylmuramoyl-L-alanine (UMA).
  Evidence for the pathway: by sequence model
Member: UDP-N-acetylmuramyl-tripeptide synthetase, gene murE (LSEI_0223), UniProt Q03CI6, EC 6.3.2.-
  Location: Cytoplasm
  Function: Catalyzes the addition of an amino acid to the nucleotide precursor UDP-N-acetylmuramoyl-L-alanyl-D-glutamate (UMAG) in the biosynthesis of bacterial cell-wall peptidoglycan.
  Evidence for the pathway: by sequence model
Member: UDP-N-acetylglucosamine--N-acetylmuramyl-(pentapeptide) pyrophosphoryl-undecaprenol N-acetylglucosamine transferase, gene murG (LSEI_1272), UniProt Q039R7, EC 2.4.1.227
  Mur2Ac(oyl-L-Ala-gamma-D-Glu-L-Lys-D-Ala-D-Ala)-di-trans,octa-cis-undecaprenyl diphosphate + UDP-N-acetyl-alpha-D-glucosamine = beta-D-GlcNAc-(1->4)-Mur2Ac(oyl-L-Ala-gamma-D-Glu-L-Lys-D-Ala-D-Ala)-di-trans,octa-cis-undecaprenyl diphosphate + UDP + H(+) [RHEA:23192]
  Location: Cell membrane; Peripheral membrane protein; Cytoplasmic side
  Evidence for the pathway: by sequence model
